varespladib methyl
Dendroaspis polylepis, Comparative Toxicogenomics Database, MeSH C545088

Effects on cell and tissue processes:
- varespladib methyl results in decreased phospholipase A2 activity (PMID 27571102)
